Vps25: innate immunity interactions
Curated in InnateDB. Organism: Mus musculus.

Eed physically associates with Vps25 (physical association). coimmunoprecipitation, stem cell, embryo, PMID 24457600